EC 6.1.1.6: lysine-tRNA ligase (BRENDA) (part 2 of 6)
Reaction: ATP + L-lysine + tRNALys = AMP + diphosphate + L-lysyl-tRNALys

Nathanson, L.; Deutscher, M.P. Active aminoacyl-tRNA synthetases are present in nuclei as a high molecular weight multienzyme complex (2000), J. Biol. Chem., 275, 31559-31562.
Organisms: Cricetulus griseus, Oryctolagus cuniculus
Natural substrates and products: ATP + L-lysine + tRNALys -> AMP + diphosphate + L-lysyl-tRNALys (the reaction catalyzed by the enzyme plays an important role in the transport of aminoacylated tRNAs from the nucleus to the cytoplasm) [Cricetulus griseus, Oryctolagus cuniculus]; aminoacyl-tRNA is channeled in vivo by probably direct transfer to elongation factor I [Cricetulus griseus, Oryctolagus cuniculus]
Substrates and products: ATP + L-lysine + tRNALys -> AMP + diphosphate + L-lysyl-tRNALys [Cricetulus griseus, Oryctolagus cuniculus]
Cofactors: ATP [Cricetulus griseus, Oryctolagus cuniculus]
Localisation: cytoplasm (major part, enzyme participates in a multienzyme complex, not as large and stable as the one from nucleus) [Cricetulus griseus, Oryctolagus cuniculus]; nucleus (0.67% of total enzyme amount in the cell, enzyme participates in a large and stable multienzyme complex) [Oryctolagus cuniculus]; nucleus (3.1% of total enzyme amount in the cell, enzyme participates in a large and stable multienzyme complex) [Cricetulus griseus]
Source tissue: kidney (cell line LCC-RK1) [Oryctolagus cuniculus]; ovary (cell line CRL-1781) [Cricetulus griseus]
pH optimum: 7.5 (assay at) [Cricetulus griseus, Oryctolagus cuniculus]
Temperature optimum: 37 °C (assay at) [Cricetulus griseus, Oryctolagus cuniculus]
Names used: L-Lysine-transfer RNA ligase [Cricetulus griseus, Oryctolagus cuniculus]; Lysine translase [Cricetulus griseus, Oryctolagus cuniculus]; Lysine--tRNA ligase [Cricetulus griseus, Oryctolagus cuniculus]; Lysine-tRNA synthetase [Cricetulus griseus, Oryctolagus cuniculus]; LysRS [Cricetulus griseus, Oryctolagus cuniculus]; Lysyl-transfer ribonucleate synthetase [Cricetulus griseus, Oryctolagus cuniculus]; Lysyl-transfer RNA synthetase [Cricetulus griseus, Oryctolagus cuniculus]; Lysyl-tRNA synthetase [Cricetulus griseus, Oryctolagus cuniculus]; Synthetase, lysyl-transfer ribonucleate [Cricetulus griseus, Oryctolagus cuniculus]

Tolkunova, E.; Park, H.; Xia, J.; King, M.P.; Davidson, E. The human lysyl-tRNA synthetase gene encodes both the cytoplasmic and mitochondrial enzymes by means of an unusual alternative splicing of the primary transcript (2000), J. Biol. Chem., 275, 35063-35069.
Organisms: Homo sapiens
Protein: KARS1 (Q15046) (KARS1 (Q15046): 1 gene encodes a cytoplasmic isozyme, the second encodes both a cytoplasmic and mitochondrial isozyme, which are differenciated by alternative splicing; KARS1 (Q15046): 1 gene encodes a cytoplasmic isozyme, the second encodes both a cytoplasmic and mitochondrial isozyme, which are differentiated by alternative splicing)
Natural substrates and products: ATP + L-lysine + tRNALys -> AMP + L-lysyl-tRNALys + diphosphate
Substrates and products: ATP + L-lysine + tRNALys -> AMP + L-lysyl-tRNALys + diphosphate (isozyme shows different activities with cytoplasmic and mitochondrial tRNALys)
Cofactors: ATP
Specific activity: 0.00002 µmol/min/mg (purified recombinant isozyme, mitochondrial tRNALys substrate); 0.0001 µmol/min/mg (purified recombinant isozyme, mitochondrial tRNALys substrate); 0.0032 µmol/min/mg (purified recombinant isozyme, cytoplasmic tRNALys substrate); 0.0133 µmol/min/mg (purified recombinant isozyme, cytoplasmic tRNALys substrate)
Localisation: cytoplasm (cytoplasmic isozyme); mitochondrion (mitochondrial isozyme)
Temperature optimum: 37 °C (assay at)
Cloning: DNA sequence determination and analysis, genomic organization, expression of cytoplasmic isozyme in Escherichia coli strain BL21(DE3) as His-tagged enzymes, expression in human osteosarcoma cell line 143B; DNA sequence determination and analysis, genomic organization, expression of mitochondrial isozyme in Escherichia coli strain BL21(DE3) as His-tagged enzymes, expression in human osteosarcoma cell line 143B
Names used: L-Lysine-transfer RNA ligase; Lysine translase; Lysine--tRNA ligase; Lysine-tRNA synthetase; LysRS; Lysyl-transfer ribonucleate synthetase; Lysyl-transfer RNA synthetase; Lysyl-tRNA synthetase; Synthetase, lysyl-transfer ribonucleate

Francin, M.; Kaminska, M.; Kerjan, P.; Mirande, M. The N-terminal domain of mammalian Lysyl-tRNA synthetase is a functional tRNA-binding domain (2002), J. Biol. Chem., 277, 1762-1769.
Organisms: Cricetinae
Protein: purified recombinant enzyme expressed in Saccharomyces cerevisiae, wild-type and N-terminally truncated form, the latter prepared by proteolytic cleavage by elastase
Natural substrates and products: ATP + lysine + tRNALys -> AMP + L-lysyl-tRNALys + diphosphate
Substrates and products: ATP + L-lysine + human tRNALys3 -> AMP + diphosphate + L-lysyl-tRNALys3; ATP + L-lysine + yeast tRNALys -> AMP + diphosphate + L-lysyl-tRNALys; ATP + lysine + tRNALys -> AMP + L-lysyl-tRNALys + diphosphate (tRNALys from Saccharomyces cerevisiae, recombinant N-terminal extension provides the enzyme with RNA binding properties, the N-terminally truncated enzyme is no longer able to bind the RNA substrate)
Cofactors: ATP
KM: binding kinetics of acceptor stem and anticodon domains of the tRNALys; 0.002 mM for yeast tRNALys (recombinant wild-type enzyme, pH 7.5, 25°C); 0.0028 mM for yeast tRNALys (recombinant N-terminally truncated enzyme, pH 7.5, 25°C); 0.003 mM for human tRNALys3 (recombinant wild-type enzyme, pH 7.5, 25°C); 0.0117 mM for human tRNALys3 (recombinant N-terminally truncated enzyme, pH 7.5, 25°C); 0.092 mM for L-lysine (recombinant wild-type enzyme, pH 7.5, 25°C); 0.104 mM for L-lysine (recombinant N-terminally truncated enzyme, pH 7.5, 25°C); 0.195 mM for ATP (recombinant N-terminally truncated enzyme, pH 7.5, 25°C); 0.25 mM for ATP (recombinant wild-type enzyme, pH 7.5, 25°C)
kcat: 5 s-1 for ATP (recombinant wild-type enzyme, pH 7.5, 25°C); 5.1 s-1 for ATP (recombinant N-terminally truncated enzyme, pH 7.5, 25°C); 5.1 s-1 for L-lysine (recombinant N-terminally truncated enzyme, pH 7.5, 25°C); 5.8 s-1 for L-lysine (recombinant wild-type enzyme, pH 7.5, 25°C); 6.2 s-1 for human tRNALys3 (recombinant wild-type enzyme, pH 7.5, 25°C); 6.3 s-1 for yeast tRNALys (recombinant wild-type enzyme, pH 7.5, 25°C); 7.1 s-1 for yeast tRNALys (recombinant N-terminally truncated enzyme, pH 7.5, 25°C); 7.8 s-1 for human tRNALys3 (recombinant N-terminally truncated enzyme, pH 7.5, 25°C)
Subunits: dimer (2 * 62000, N-terminally truncated recombinant enzyme, SDS-PAGE); recombinant N-terminal extension is a monomer in solution with an elongated shape
Molecular weight: 8608 Da (recombinant N-terminal extension, mass spectrometry); 8741 Da (recombinant N-terminal extension, DNA sequence determination); 9104 Da (recombinant N-terminal extension, centrifugation sedimentation equilibrium); 24700 Da (recombinant N-terminal extension, gel filtration); 62000 Da (2 * 62000, N-terminally truncated recombinant enzyme, SDS-PAGE); 120000 Da (N-terminally truncated recombinant enzyme, gel filtration)
pH optimum: 7.5 (assay at)
Temperature optimum: 25 °C (assay at)
pI: 8.1 (recombinant N-terminal extension, calculation)
Cloning: expression of the C-terminally His-tagged N-terminal extension of the enzyme in Escherichia coli strain BL21(DE3)
Purification: recombinant C-terminally His-tagged N-terminal extension of the enzyme from expression in Escherichia coli, to homogeneity
Names used: L-Lysine-transfer RNA ligase; Lysine translase; Lysine--tRNA ligase; Lysine-tRNA synthetase; LysRS; Lysyl-transfer ribonucleate synthetase; Lysyl-transfer RNA synthetase; Lysyl-tRNA synthetase; Synthetase, lysyl-transfer ribonucleate

Javanbakht, H.; Halwani, R.; Cen, S.; Saadatmand, J.; Musier-Forsyth, K.; Gottlinger, H.; Kleiman, L. The interaction between HIV-1 Gag and human lysyl-tRNA synthetase during viral assembly (2003), J. Biol. Chem., 278, 27644-27651.
Organisms: Homo sapiens
Natural substrates and products: ATP + lysine + tRNALys -> AMP + L-lysyl-tRNALys + diphosphate; the enzyme signals and mediates the selective recognition and packaging of tRNALys isoacceptors into HIV particles, the human enzyme is selectively packaged into virions of the human immunodeficiency virus during virus assembly, along with and independent of its cognate tRNALys isoacceptors, packaging is mediated by the viral protein Gag, which alone is sufficient for the incorporation, determination of interaction regions
Cofactors: ATP
Activators (+): specific binding to HIV Gag protein, thereby signaling and mediation of selective recognition and packaging of tRNALys isoacceptors as well as the enzyme itself into HIV particles, the Gag protein alone is sufficient for the incorporation, determination and mapping of interaction regions
Post-translational modification: proteolytic modification (the enzyme is N-terminally cleaved during incorporation into HIV particles)
Names used: L-Lysine-transfer RNA ligase; Lysine translase; Lysine--tRNA ligase; Lysine-tRNA synthetase; LysRS; Lysyl-transfer ribonucleate synthetase; Lysyl-transfer RNA synthetase; Lysyl-tRNA synthetase; Synthetase, lysyl-transfer ribonucleate

Levengood, J.D.; Ataide, S.F.; Roy, H.; Ibba, M. Divergence in non-cognate amino acid recognition between class I and class II lysyl-tRNA synthetases (2004), J. Biol. Chem., 279, 17707-17714.
Organisms: Borreliella burgdorferi, Escherichia coli
Protein: purified enzyme from Bacillus subtilis strain 157.1, class I enzyme [Borreliella burgdorferi]; gene lysS, class II enzyme [Escherichia coli]
Reaction and mechanism: ATP + L-lysine + tRNALys = AMP + diphosphate + L-lysyl-tRNALys (active site structure) [Escherichia coli, Borreliella burgdorferi]
Natural substrates and products: ATP + L-lysine + tRNALys -> AMP + L-lysyl-tRNALys + diphosphate [Escherichia coli, Borreliella burgdorferi]
Substrates and products: ATP + 4-aminobutanoate + tRNALys -> AMP + 4-aminobutyryl-tRNALys + diphosphate [Escherichia coli]; ATP + D-lysine + tRNALys -> AMP + D-lysyl-tRNALys + diphosphate [Escherichia coli]; ATP + L-arginine + tRNALys -> AMP + L-arginyl-tRNALys + diphosphate (low activity) [Escherichia coli]; ATP + L-glutamate + tRNALys -> AMP + L-glutamyl-tRNALys + diphosphate (low activity) [Escherichia coli]; ATP + L-lysinamide + tRNALys -> AMP + L-aminolysyl-tRNALys + diphosphate (low activity) [Escherichia coli]; ATP + L-lysine + tRNALys -> AMP + L-lysyl-tRNALys + diphosphate (2-step reaction, the first step comprises the activation of the amino acid to form an enzyme-bound aminoacyl adenylate, the second step involves binding of this complex by tRNA, whose 3'-end is esterified with the aminoacyl-moiety followed by release of the resulting aminoacyl-tRNA, aminoacylation can be performed in absence of the tRNA) [Escherichia coli]; ATP + L-lysine + tRNALys -> AMP + L-lysyl-tRNALys + diphosphate (2-step reaction, the first step comprises the activation of the amino acid to form an enzyme-bound aminoacyl adenylate, the second step involves binding of this complex by tRNA, whose 3'-end is esterified with the aminoacyl-moiety followed by release of the resulting aminoacyl-tRNA, aminoacylation cannot be performed in absence of the tRNA) [Borreliella burgdorferi]; ATP + L-lysine ethyl ester + tRNALys -> AMP + ethyl-L-lysyl-tRNALys + diphosphate [Escherichia coli, Borreliella burgdorferi]; ATP + L-lysine hydroxamate + tRNALys -> AMP + L-lysine hydroxamoyl-tRNALys + diphosphate [Escherichia coli]; ATP + L-lysine methyl ester + tRNALys -> AMP + methyl-L-lysyl-tRNALys + diphosphate [Escherichia coli, Borreliella burgdorferi]; ATP + ornithine + tRNALys -> AMP + ornithyl-tRNALys + diphosphate [Escherichia coli]; ATP + ornithine + tRNALys -> AMP + ornithyl-tRNALys + diphosphate (low activity) [Borreliella burgdorferi]
Cofactors: ATP [Escherichia coli, Borreliella burgdorferi]
Inhibitors (-): 5'-O-[N-(L-lysyl)sulfamoyl]adenosine [Borreliella burgdorferi, Escherichia coli]; AEC (competitive versus L-lysine) [Escherichia coli]; cadaverine [Escherichia coli]; D-Lysine (competitive versus L-lysine) [Escherichia coli]; gamma-aminobutyric acid [Borreliella burgdorferi]; L-arginine [Borreliella burgdorferi]; lysinamide (competitive versus L-lysine) [Escherichia coli]; lysine ethyl ester (competitive versus L-lysine) [Escherichia coli]; lysine methyl ester (competitive versus L-lysine) [Escherichia coli]; no inhibition by lysinamide in vivo [Borreliella burgdorferi]; ornithine (competitive versus L-lysine) [Escherichia coli]
Ki: 5 mM for L-arginine (pH 7.2, 37°C) [Borreliella burgdorferi]; 12 mM for D-Lysine (pH 7.2, 37°C) [Escherichia coli]
pH optimum: 7.2 (assay at) [Escherichia coli]
Temperature optimum: 37 °C (assay at) [Escherichia coli]
Cloning: expression in strain BL21(DE3) [Escherichia coli]
Purification: recombinant from strain BL21(DE3) [Escherichia coli]
Names used: L-Lysine-transfer RNA ligase [Escherichia coli, Borreliella burgdorferi]; Lysine translase [Escherichia coli, Borreliella burgdorferi]; Lysine--tRNA ligase [Escherichia coli, Borreliella burgdorferi]; Lysine-tRNA synthetase [Escherichia coli, Borreliella burgdorferi]; LysRS [Escherichia coli, Borreliella burgdorferi]; LysRS1 (class I enzyme) [Borreliella burgdorferi]; LysRS2 (class II enzyme) [Escherichia coli]; Lysyl-transfer ribonucleate synthetase [Escherichia coli, Borreliella burgdorferi]; Lysyl-transfer RNA synthetase [Escherichia coli, Borreliella burgdorferi]; Lysyl-tRNA synthetase [Escherichia coli, Borreliella burgdorferi]; Synthetase, lysyl-transfer ribonucleate [Escherichia coli, Borreliella burgdorferi]

Takita, T.; Nakagoshi, M.; Inouye, K.; Tonomura, B.i. Lysyl-tRNA synthetase from Bacillus stearothermophilus: The Trp314 residue is shielded in a non-polar environment and is responsible for the fluorescence changes observed in the amino acid activation reaction (2003), J. Mol. Biol., 325, 677-695.
Organisms: Geobacillus stearothermophilus
Protein: homogenously purified recombinant class II enzyme
Reaction and mechanism: ATP + L-lysine + tRNALys = AMP + diphosphate + L-lysyl-tRNALys (Trp314 is involved in binding of L-lysine, binding renders the non-polar microenvironment of the residue more polar)
Natural substrates and products: ATP + lysine + tRNALys -> AMP + L-lysyl-tRNALys + diphosphate
Substrates and products: ATP + lysine + tRNALys -> AMP + L-lysyl-tRNALys + diphosphate (two-step reaction mechansim, the first step of formation of the aminoacylated enzyme-AMP intermediate is reversible, the second of amino acid transfer to the tRNA is not, binding of L-lysine alone influences the fluorescence of the enzyme, while binding of ATP does not); the enzyme also performs the ATP-diphosphate exchange reaction
Cofactors: ATP
KM: 0.009 mM for L-lysine (ATP-diphosphate exchange reaction, recombinant wild-type enzyme and mutant W314F/W332F, pH 8.0, 37°C); 0.01 mM for L-lysine (ATP-diphosphate exchange reaction, recombinant mutant W314F, pH 8.0, 37°C); 0.016 mM for L-lysine (aminoacylation reaction, recombinant wild-type enzyme, pH 8.0, 37°C); 0.017 mM for L-lysine (aminoacylation reaction, recombinant mutants W314F and W314F/W332F, pH 8.0, 37°C); 0.018 mM for L-lysine (ATP-diphosphate exchange reaction, recombinant mutant W332F, pH 8.0, 37°C); 0.022 mM for L-lysine (aminoacylation reaction, recombinant mutant W332F, pH 8.0, 37°C); 0.038 mM for ATP (aminoacylation reaction, recombinant mutant W332F, pH 8.0, 37°C); 0.043 mM for ATP (aminoacylation reaction, recombinant wild-type enzyme, pH 8.0, 37°C); 0.049 mM for ATP (aminoacylation reaction, recombinant mutant W314F, pH 8.0, 37°C); 0.066 mM for ATP (aminoacylation reaction, recombinant mutant W314F/W332F, pH 8.0, 37°C); 8.1 mM for L-lysine (ATP-diphosphate exchange reaction, recombinant mutant Y271F, pH 8.0, 37°C)
kcat: 0.3 s-1 for ATP (ATP-diphosphate exchange reaction, recombinant mutant Y271F, pH 8.0, 37°C); 3-6 s-1 for L-lysine (aminoacylation reaction, recombinant mutant W332F, pH 8.0, 37°C); 3.13 s-1 for L-lysine (aminoacylation reaction, recombinant mutant W314F, pH 8.0, 37°C); 3.13 s-1 for L-lysine (aminoacylation reaction, recombinant wild-type enzyme, pH 8.0, 37°C); 3.23 s-1 for L-lysine (aminoacylation reaction, recombinant mutant W332F, pH 8.0, 37°C); 3.3 s-1 for L-lysine (aminoacylation reaction, recombinant mutant W314F/W332F, pH 8.0, 37°C); 3.53 s-1 for L-lysine (aminoacylation reaction, recombinant wild-type enzyme, pH 8.0, 37°C); 3.58 s-1 for L-lysine (aminoacylation reaction, recombinant mutant W314F, pH 8.0, 37°C); 34.7 s-1 for ATP (ATP-diphosphate exchange reaction, recombinant mutant Y271F, pH 8.0, 37°C); 36.4 s-1 for ATP (ATP-diphosphate exchange reaction, recombinant mutant W332F, pH 8.0, 37°C); 37.3 s-1 for ATP (ATP-diphosphate exchange reaction, recombinant mutant W314F/W332F, pH 8.0, 37°C); 38.6 s-1 for ATP (ATP-diphosphate exchange reaction, recombinant mutant W314F, pH 8.0, 37°C); 42.8 s-1 for ATP (ATP-diphosphate exchange reaction, recombinant wild-type enzyme, pH 8.0, 37°C)
Variants: W314F (site-directed mutagenesis, activity is similar to the wild-type enzyme); W314f/W332F (site-directed mutagenesis, slightly reduced activity); W332F (site-directed mutagenesis, activity is slightly reduced, but the binding of L-lysine is altered, increased Km for L-lysine); Y271F (site-directed mutagenesis, highly increased Km for L-lysine in the ATP-diphosphate exchange reaction)
Names used: L-Lysine-transfer RNA ligase; Lysine translase; Lysine--tRNA ligase; Lysine-tRNA synthetase; LysRS; Lysyl-transfer ribonucleate synthetase; Lysyl-transfer RNA synthetase; Lysyl-tRNA synthetase; Synthetase, lysyl-transfer ribonucleate

Cen, S.; Khorchid, A.; Javanbakht, H.; Gabor, J.; Stello, T.; Shiba, K.; Musier-Forsyth, K.; Kleiman, L. Incorporation of lysyl-tRNA synthetase into human immunodeficiency virus type 1 (2001), J. Virol., 75, 5043-5048.
Organisms: Homo sapiens
Protein: overexpressed and purified His-tagged enzyme from Escherichia coli
Natural substrates and products: ATP + L-lysine + tRNALys -> AMP + L-lysyl-tRNALys + diphosphate; enzyme is selectively packaged into virions during assembly of the human immunodeficiency virus type 1, i.e. HIV-1, through interaction with the viral Pr55gag protein, overview
Cofactors: ATP
Localisation: cytoplasm (cytoplasmic isozyme)
Post-translational modification: proteolytic modification (prior of packing of the enzyme into viral particles, it is truncated independent of viral protease)
Molecular weight: 62000-63000 Da (isozyme packaged into virions, proteolytically truncated, gel filtration); 70000 Da (cytoplasmic isozyme, gel filtration)
Names used: L-Lysine-transfer RNA ligase; Lysine translase; Lysine--tRNA ligase; Lysine-tRNA synthetase; LysRS; Lysyl-transfer ribonucleate synthetase; Lysyl-transfer RNA synthetase; Lysyl-tRNA synthetase; Synthetase, lysyl-transfer ribonucleate

Terada, T.; Nureki, O.; Ishitani, R.; Ambrogelly, A.; Ibba, M.; Soll, D.; Yokoyama, S. Functional convergence of two lysyl-tRNA synthetases with unrelated topologies (2002), Nat. Struct. Biol., 9, 257-262.
Organisms: Pyrococcus horikoshii
Protein: lysS (O57963) (class I enzyme, i.e. LysRS-I)
Reaction and mechanism: ATP + L-lysine + tRNALys = AMP + diphosphate + L-lysyl-tRNALys (mechanism of tRNALys and L-lysine binding)
Natural substrates and products: ATP + L-lysine + tRNALys -> AMP + L-lysyl-tRNALys + diphosphate
Cofactors: ATP
pH optimum: 7.2 (assay at)
Temperature optimum: 65 °C (assay at)
Crystal structure: purified recombinant enzyme alone or in complex with L-lysine, 0.001 ml of protein solution 5 mg/ml, with or without 10 mM L-lysine, with an equal volume of reservoir solution: 120 mM HEPES, pH 7.5, 2.4 M ammonium sulfate, 2.4% v/v PEG 400, 20°C, X-ray diffraction structure determination at 2.6 A for the enzyme crystals and at 2.9 A for the complex crystals, structure analysis
Names used: L-Lysine-transfer RNA ligase; Lysine translase; Lysine--tRNA ligase; Lysine-tRNA synthetase; LysRS; LysRS-I; LysRS-II; Lysyl-transfer ribonucleate synthetase; Lysyl-transfer RNA synthetase; Lysyl-tRNA synthetase; enzyme has structural similarity to glutamyl-tRNA synthetase, EC 6.1.1.17, from other organisms, e.g. Thermus thermophilus; Synthetase, lysyl-transfer ribonucleate

Stello, T.; Hong, M.; Musier-Forsyth, K. Efficient aminoacylation of tRNALys,3 by human lysyl-tRNA synthetase is dependent on covalent continuity between the acceptor stem and the anticodon domain (1999), Nucleic Acids Res., 27, 4823-4829.
Organisms: Homo sapiens
Protein: His-tagged recombinant wild-type purified from Escherichia coli strain DE3, N-terminally truncated recombinant enzyme, comprising amino acid residues 66-597, purified from enzyme-deficient variant Escherichia coli strain DE3
Natural substrates and products: ATP + lysine + tRNALys -> AMP + L-lysyl-tRNALys + diphosphate
Substrates and products: ATP + lysine + tRNALys -> AMP + L-lysyl-tRNALys + diphosphate (human tRNALys wild-type); ATP + lysine + tRNALys,3'-59mer -> AMP + L-lysyl-tRNALys, 3'-59mer + diphosphate (human tRNALys mutant); ATP + lysine + tRNALysU35A -> AMP + L-lysyl-tRNALysU35A + diphosphate (human tRNALys mutant, from in vitro translation, very low activity); ATP + lysine + tRNALysU35C -> AMP + L-lysyl-tRNALysU35C + diphosphate (human tRNALys mutant, from in vitro translation, 153fold decreased activity compared to the wild-type); ATP + lysine + tRNALysU36A -> AMP + L-lysyl-tRNALysU36A + diphosphate (human tRNALys mutant, from in vitro translation, 182fold decreased activity compared to the wild-type); ATP + lysine + tRNALysU36C -> AMP + L-lysyl-tRNALysU36C + diphosphate (human tRNALys mutant, from in vitro translation, 11fold decreased activity compared to the wild-type); substrate specificity, no activity with human tRNALysU35G mutant
Cofactors: ATP
Metals and ions: Mg2+ (required)
Inhibitors (-): human tRNALys anticodon domain (from wild-type tRNALys, N-terminally truncated mutant enzyme); human tRNALys,3'-14mer mutant; human tRNALys,3'-17mer mutant; human tRNALys,3'-7mer mutant; human tRNALys-3'oxidized (3'-oxidized by periodate, N-terminally truncated mutant enzyme); human tRNALysU35G anticodon domain (N-terminally truncated mutant enzyme); human tRNALysU35G mutant (defective substrate in both binding and catalysis, N-terminally truncated mutant enzyme)
Ki: 0.0013 mM for human tRNALys-3'oxidized (3'-oxidized by periodate, 30°C, N-terminally truncated mutant enzyme); 0.005 mM for human tRNALys anticodon domain (30°C, N-terminally truncated mutant enzyme); 0.005 mM for human tRNALysU35G anticodon domain (30°C, N-terminally truncated mutant enzyme); 0.042 mM for human tRNALysU35G mutant (30°C, N-terminally truncated mutant enzyme)
KM: 0.0034 mM for tRNALys (human wild-type tRNALys, 30°C, wild-type and N-terminally truncated mutant enzymes); 0.0037 mM for tRNALysU36C (human mutant tRNALys, 30°C); 0.0037 mM for tRNALys (human wild-type tRNALys, 20°C, wild-type enzyme); 0.0078 mM for tRNALysU35C (human mutant tRNALys, 30°C); 0.0095 mM for tRNALysU36A (human mutant tRNALys, 30°C)
kcat: 0.00026 s-1 for tRNALys,3'-59mer (human tRNALys mutant + human tRNALys,3'-7mer mutant, 20°C, wild-type enzyme); 0.0068 s-1 for tRNALysU36A (human mutant tRNALys, 30°C, N-terminally truncated mutant enzyme); 0.0079 s-1 for tRNALysU35C (human mutant tRNALys, 30°C, N-terminally truncated mutant enzyme); 0.046 s-1 for tRNALysU36C (human mutant tRNALys, 30°C, N-terminally truncated mutant enzyme); 0.38 s-1 for tRNALys (human wild-type tRNALys, 30°C, N-terminally truncated mutant enzyme); 0.88 s-1 for tRNALys,3'-59mer (human tRNALys mutant + human tRNALys,3'-14mer mutant, 20°C, wild-type enzyme); 1.5 s-1 for tRNALys,3'-59mer (human tRNALys mutant + human tRNALys,3'-17mer mutant, 20°C, wild-type enzyme); 1.7 s-1 for tRNALys (human wild-type tRNALys, 20°C, wild-type enzyme); 2 s-1 for tRNALys (human wild-type tRNALys, 30°C, wild-type enzyme); 6.08 s-1 for tRNALys,3'-59mer (human tRNALys mutant + human tRNALys,3'-14mer mutant, 20°C, wild-type enzyme)
Temperature optimum: 30 °C (assay at)
Names used: L-Lysine-transfer RNA ligase; Lysine translase; Lysine--tRNA ligase; Lysine-tRNA synthetase; LysRS; Lysyl-transfer ribonucleate synthetase; Lysyl-transfer RNA synthetase; Lysyl-tRNA synthetase; Synthetase, lysyl-transfer ribonucleate

Ibba, M.; Losey, H.C.; Kawarabayasi, Y.; Kikuchi, H.; Bunjun, S.; Soll, D. Substrate recognition by class I lysyl-tRNA synthetases: a molecular basis for gene displacement (1999), Proc. Natl. Acad. Sci. USA, 96, 418-423.
Organisms: Aeropyrum pernix, Borreliella burgdorferi, Escherichia coli, Methanococcus maripaludis
Protein: lysS (Q9YFT9) (class I enzyme) [Aeropyrum pernix]; class I enzyme, purified recombinant enzyme expressed in Escherichia coli [Borreliella burgdorferi]; class II enzyme [Escherichia coli]; class I enzyme, purified recombinant enzyme expressed in Escherichia coli DH5alpha [Methanococcus maripaludis]
Natural substrates and products: ATP + L-lysine + tRNALys -> AMP + L-lysyl-tRNALys + diphosphate [Escherichia coli, Methanococcus maripaludis, Borreliella burgdorferi]; ATP + L-lysine + tRNALys <=> AMP + L-lysyl-tRNALys + diphosphate [Aeropyrum pernix]
Substrates and products: ATP + L-lysine + Borellia burgdorferi tRNALys -> AMP + diphosphate + L-lysyl-tRNALys [Escherichia coli, Borreliella burgdorferi]; ATP + L-lysine + Escherichia coli G2.U71 tRNA -> ? [Escherichia coli, Borreliella burgdorferi]; ATP + L-lysine + Escherichia coli G2.U71 tRNALys <=> AMP + diphosphate + L-lysyl-tRNALys [Escherichia coli, Borreliella burgdorferi]; ATP + L-lysine + Escherichia coli tRNALys <=> AMP + diphosphate + L-lysyl-tRNALys [Methanococcus maripaludis]; ATP + L-lysine + Escherichia coli tRNALys CNBr-treated <=> AMP + diphosphate + L-lysyl-tRNALys CNBr-treated [Methanococcus maripaludis]; ATP + L-lysine + Escherichia coli wild type tRNA -> ? [Escherichia coli, Borreliella burgdorferi]; ATP + L-lysine + Escherichia coli wild type tRNALys <=> AMP + diphosphate + L-lysyl-tRNALys [Escherichia coli, Borreliella burgdorferi]; ATP + L-lysine + Methanococcus maripaludis tRNALys <=> AMP + diphosphate + L-lysyl-tRNALys [Methanococcus maripaludis]; ATP + L-lysine + Methanococcus maripaludis tRNALys CNBr-treated <=> AMP + diphosphate + L-lysyl-tRNALys CNBr-treated [Methanococcus maripaludis]; ATP + L-lysine + tRNALys -> AMP + L-lysyl-tRNALys + diphosphate (predicted secondary structure of the tRNALys from Methanococcus maripaludis) [Methanococcus maripaludis]; ATP + L-lysine + tRNALys <=> AMP + L-lysyl-tRNALys + diphosphate (substrate recognition mechanism) [Aeropyrum pernix]; ATP + L-lysine + tRNALys -> AMP + L-lysyl-tRNALys + diphosphate (tRNA substrate from Borrelia burgdorferi or Escherichia coli, predicted secondary structure of the tRNALys from Borrelia burgdorferi) [Borreliella burgdorferi]; ATP + L-lysine + tRNALys -> AMP + L-lysyl-tRNALys + diphosphate (tRNA substrate from Borrelia burgdorferi or Escherichia coli, predicted secondary structure of tRNAlys from Escherichia coli) [Escherichia coli]; substrate recognition specificity, the enzyme also performs the ATP-diphosphate exchange reaction, class I lysine-tRNA synthetases recognize the same elements in tRNALys as their class II counterparts, namely the discriminator base N73 and the anticodon, but vary in the recognition of the G2.U71 wobble pair of spirochete tRNALys, which acts as a determinant for class II enzymes, but not for class I enzymes [Borreliella burgdorferi]; substrate recognition specificity, the enzyme also performs the ATP-diphosphate exchange reaction, class II lysine-tRNA synthetases recognize the same elements in tRNALys as their class I counterparts, namely the discriminator base N73 and the anticodon, but vary in the recognition of the G2.U71 wobble pair of spirochete tRNALys, which acts as a determinant for class II enzymes, but not for class I enzymes [Escherichia coli]; the enzyme also performs the ATP-diphosphate exchange reaction, class I lysine-tRNA synthetases recognize the same elements in tRNALys as their class II counterparts, namely the discriminator base N73 and the anticodon, but vary in the recognition of the G2.U71 wobble pair of spirochete tRNALys, which acts as a determinant for class II enzymes, but not for class I enzymes [Methanococcus maripaludis, Aeropyrum pernix]
Cofactors: ATP [Escherichia coli, Methanococcus maripaludis, Borreliella burgdorferi, Aeropyrum pernix]
Inhibitors (-): CNBr (treatment of tRNALys substrate with CNBr reduces the enzyme activity) [Methanococcus maripaludis]
KM: 0.0015 mM for Escherichia coli wild type tRNA (recombinant enzyme, pH 7.2, 37°C) [Borreliella burgdorferi]; 0.0019 mM for Escherichia coli wild type tRNA (recombinant enzyme, pH 7.2, 37°C) [Escherichia coli]; 0.002 mM for Borellia burgdorferi tRNALys (recombinant enzyme, pH 7.2, 37°C) [Borreliella burgdorferi]; 0.0039 mM for Escherichia coli G2.U71 tRNA (recombinant enzyme, pH 7.2, 37°C) [Borreliella burgdorferi]; 0.0043 mM for Borellia burgdorferi tRNALys (recombinant enzyme, pH 7.2, 37°C) [Escherichia coli]; 0.0063 mM for Escherichia coli G2.U71 tRNA (recombinant enzyme, pH 7.2, 37°C) [Escherichia coli]
kcat: 0.002 s-1 for Escherichia coli tRNALys CNBr-treated (recombinant enzyme, pH 7.2, 37°C) [Methanococcus maripaludis]; 0.0025 s-1 for Escherichia coli G2.U71 tRNA (recombinant enzyme, pH 7.2, 37°C) [Escherichia coli]; 0.0035 s-1 for Borellia burgdorferi tRNALys (recombinant enzyme, pH 7.2, 37°C) [Escherichia coli]; 0.0035 s-1 for Escherichia coli G2.U71 tRNA (recombinant enzyme, pH 7.2, 37°C) [Borreliella burgdorferi]; 0.004 s-1 for Escherichia coli tRNALys (recombinant enzyme, pH 7.2, 37°C) [Methanococcus maripaludis]; 0.004 s-1 for Escherichia coli wild type tRNALys (recombinant enzyme, pH 7.2, 37°C) [Borreliella burgdorferi]; 0.05 s-1 for Methanococcus maripaludis tRNALys CNBr-treated (recombinant enzyme, pH 7.2, 37°C) [Methanococcus maripaludis]; 0.055 s-1 for Escherichia coli wild type tRNALys (recombinant enzyme, pH 7.2, 37°C) [Escherichia coli]; 0.2 s-1 for Methanococcus maripaludis tRNALys (recombinant enzyme, pH 7.2, 37°C) [Methanococcus maripaludis]; 0.79 s-1 for Borellia burgdorferi tRNALys (recombinant enzyme, pH 7.2, 37°C) [Borreliella burgdorferi]; 6.08 s-1 for Borellia burgdorferi tRNALys (recombinant enzyme, pH 7.2, 37°C) [Borreliella burgdorferi]
pH optimum: 7.2 (assay at) [Escherichia coli, Methanococcus maripaludis, Borreliella burgdorferi, Aeropyrum pernix]
Temperature optimum: 37 °C (assay at) [Escherichia coli, Methanococcus maripaludis, Borreliella burgdorferi, Aeropyrum pernix]
Cloning: DNA sequence determination [Aeropyrum pernix]; expression in strain BL21(DE3) as His-tagged protein [Escherichia coli]; gene lysS, constitutive expression in Escherichia coli DH5alpha, functional complementation of a class II-enzyme-deficient Escherichia coli mutant only with addition of exogenous lysine [Methanococcus maripaludis]; gene lysS, constitutive expression in Escherichia coli DH5alpha, functional complementation of a class II-enzyme-deficient Escherichia coli mutant up to 40°C growth temperature with or without addition of exogenous lysine [Borreliella burgdorferi]
Purification: recombinant His-tagged protein from stran BL21(DE3), functional complementation of a class II-enzyme-deficient Escherichia coli mutant [Escherichia coli]
Names used: L-Lysine-transfer RNA ligase [Escherichia coli, Methanococcus maripaludis, Borreliella burgdorferi, Aeropyrum pernix]; Lysine translase [Escherichia coli, Methanococcus maripaludis, Borreliella burgdorferi, Aeropyrum pernix]; Lysine--tRNA ligase [Escherichia coli, Methanococcus maripaludis, Borreliella burgdorferi, Aeropyrum pernix]; Lysine-tRNA synthetase [Escherichia coli, Methanococcus maripaludis, Borreliella burgdorferi, Aeropyrum pernix]; LysRS [Escherichia coli, Methanococcus maripaludis, Borreliella burgdorferi, Aeropyrum pernix]; Lysyl-transfer ribonucleate synthetase [Escherichia coli, Methanococcus maripaludis, Borreliella burgdorferi, Aeropyrum pernix]; Lysyl-transfer RNA synthetase [Escherichia coli, Methanococcus maripaludis, Borreliella burgdorferi, Aeropyrum pernix]; Lysyl-tRNA synthetase [Escherichia coli, Methanococcus maripaludis, Borreliella burgdorferi, Aeropyrum pernix]; Synthetase, lysyl-transfer ribonucleate [Escherichia coli, Methanococcus maripaludis, Borreliella burgdorferi, Aeropyrum pernix]